# DLAT, dihydrolipoamide S-acetyltransferase (Homo sapiens)

Lipid-related gene in the LIPID MAPS Proteome Database (LMP002413). Gene ID 1737. UniProt P10515.

Synonyms: DLTA; PDC-E2; PDCE2
Map Location: 11q23.1
EC Number: 2.3.1.12
Summary: This gene encodes component E2 of the multi-enzyme pyruvate dehydrogenase complex (PDC). PDC resides in the inner mitochondrial membrane and catalyzes the conversion of pyruvate to acetyl coenzyme A. The protein product of this gene, dihydrolipoamide acetyltransferase, accepts acetyl groups formed by the oxidative decarboxylation of pyruvate and transfers them to coenzyme A. Dihydrolipoamide acetyltransferase is the antigen for antimitochondrial antibodies. These autoantibodies are present in nearly 95% of patients with the autoimmune liver disease primary biliary cirrhosis (PBC). In PBC, activated T lymphocytes attack and destroy epithelial cells in the bile duct where this protein is abnormally distributed and overexpressed. PBC enventually leads to cirrhosis and liver failure. Mutations in this gene are also a cause of pyruvate dehydrogenase E2 deficiency which causes primary lactic acidosis in infancy and early childhood.[provided by RefSeq, Oct 2009]
Catalytic Activity: Acetyl-CoA + enzyme N(6)-(dihydrolipoyl)lysine = CoA + enzyme N(6)-(S-acetyldihydrolipoyl)lysine.
Cofactor: Name=(R)-lipoate; Xref=ChEBI
Disease: Note=Primary biliary cirrhosis is a chronic, progressive cholestatic liver disease characterized by the presence of antimitochondrial autoantibodies in patients' serum. It manifests with inflammatory obliteration of intra-hepatic bile duct, leading to liver cell damage and cirrhosis. Patients with primary biliary cirrhosis show autoantibodies against the E2 component of pyruvate dehydrogenase complex.
Disease: Pyruvate dehydrogenase E2 deficiency (PDHE2 deficiency) [MIM
Function: The pyruvate dehydrogenase complex catalyzes the overall conversion of pyruvate to acetyl-CoA and CO(2), and thereby links the glycolytic pathway to the tricarboxylic cycle.
Similarity: Belongs to the 2-oxoacid dehydrogenase family.
Similarity: Contains 2 lipoyl-binding domains.
Subcellular Location: Mitochondrion matrix.
Subunit: Part of the multimeric pyruvate dehydrogenase complex that contains multiple copies of pyruvate dehydrogenase (E1), dihydrolipoamide acetyltransferase (DLAT, E2) and lipoamide dehydrogenase (DLD, E3). These subunits are bound to an inner core composed of about 48 DLAT and 12 PDHX molecules. Interacts with PDK2 and PDK3. {ECO
KEGG pathways: Carbon metabolism; Citrate cycle (TCA cycle); Glycolysis / Gluconeogenesis
GO function: dihydrolipoyllysine-residue acetyltransferase activity (NAS)
GO process: cellular metabolic process (TAS); glucose metabolic process (IEA); pyruvate metabolic process (TAS); regulation of acetyl-CoA biosynthetic process from pyruvate (TAS); small molecule metabolic process (TAS); tricarboxylic acid cycle (IEA)
GO component: mitochondrial matrix (TAS); mitochondrial pyruvate dehydrogenase complex (NAS); mitochondrion (IDA)
Domains: 2-oxo acid dehydrogenase, lipoyl-binding site; 2-oxoacid dehydrogenase acyltransferase, catalytic domain; Biotin/lipoyl attachment; Chloramphenicol acetyltransferase-like domain; Dihydrolipoyllysine-residue acetyltransferase component of pyruvate dehydrogenase complex; E3-binding domain; Single hybrid motif